Pathway figure: Ferroptosis promotes T-cell activation-induced neurodegeneration in multiple sclerosis
Paper: Ferroptosis promotes T-cell activation-induced neurodegeneration in multiple sclerosis. Jinyuan Luoqian, et al. Cell Mol Immunol. 2022 Aug;19(8):913-924. PMC9338013, F6
Text mining of the figure suggests these Homo sapiens genes: ACSL4, PPFIA1, LIAS, STK11IP, TRBV20OR9-2, TRA, TRB, TRD, TRG

Caption: Working model of ferroptosis in EAE pathogenesis. During EAE development, ACSL4 mediates ferroptosis to induce inflammation and promote the activation of T cells through the TCR signaling pathway, thus driving T-cell-mediated neuroinflammation and demyelination in the spinal cord, which induces EAE pathology. This fiugre was created with BioRender.com.
